Organism: Bos taurus
Type: enzyme
General function: Involved in calcium ion binding

## Associated metabolites
24,25-Dihydroxyvitamin D

Protein: Protein S100-G (gene S100G, UniProt P02633, BMDBP02576)